# GPT
Organism: Homo sapiens
Identifier: P24298
Protein name: Alanine aminotransferase 1

Regulation collected from pathway and interaction resources:
1. PPARA (Peroxisome proliferator-activated receptor alpha) induces transcription of GPT [ExTRI, NTNU.Curated; PMID 18455211]

Intercellular roles and location: intracellular